Organism: Geobacillus sp. (strain WCH70)

Sub-pathway: L-leucine from 3-methyl-2-oxobutanoate
Step 1 of 4: 2-isopropylmalate synthase, gene leuA (GWCH70_2593), UniProt C5D5M0, EC 2.3.3.13
  3-methyl-2-oxobutanoate + acetyl-CoA + H2O = (2S)-2-isopropylmalate + CoA + H(+) [RHEA:21524]
  Cofactors: Mn(2+)
  Location: Cytoplasm
  Evidence for the pathway: by sequence model
Step 2 of 4: 3-isopropylmalate dehydratase large subunit, gene leuC (GWCH70_2591), UniProt C5D5L8, EC 4.2.1.33
  (2R,3S)-3-isopropylmalate = (2S)-2-isopropylmalate [RHEA:32287]
  Cofactors: [4Fe-4S] cluster
  Evidence for the pathway: by sequence model
Step 2 of 4: 3-isopropylmalate dehydratase small subunit, gene leuD (GWCH70_2590), UniProt C5D5L7, EC 4.2.1.33
  (2R,3S)-3-isopropylmalate = (2S)-2-isopropylmalate [RHEA:32287]
  Evidence for the pathway: by sequence model

Pathway: L-leucine biosynthesis (amino-acid biosynthesis) in Geobacillus sp. (strain WCH70).
